Outline of the major cell surface receptor-mediated signaling pathways important in the differentiation, survival, and function of melanocytes
Melanocyte Receptors: Clinical Implications and Therapeutic Relevance. J. Andrew Carlson, et al. Dermatol Clin. ;25(4):541-ix. PMC2732336, F1

Outline of the major cell surface receptor-mediated signaling pathways important in the differentiation, survival, and function of melanocytes. In melanoma, regulatory disruption via activating mutations or gene amplifications of oncogenes or deletion, epigenetic silencing, or inactivating mutations of tumor suppressor genes of either upstream or down stream constituents of these pathways can be commonly found. Mitogen-activated protein kinase (MAPK) pathway and phosphatidylinositol 3 kinase (PI3K)-Akt pathway are 2 crucial pathways activated by numerous growth factors and cell surface receptors. Binding of growth factors to their respective receptors leads to, via adapter proteins (not shown), activation of RAS proteins, which phosphorylate the mitogen-activated protein kinase (MEK) kinases, which then act on extracellular-related kinase (ERK) kinases. ERK kinases also interact with the PI3K-AKT pathway. Phosporylated ERK kinases (ERK-P) translocate to the nucleus and activate transcription factors, which promote cell cycle progression and proliferation. The PI3K-AKT pathway mediates cell survival signaling via growth factors such as PDGF, NGF, and IGF-1. Phosphatase and tensin homolog (PTEN) inhibits growth factor signaling by inactivating phosphatidylinositol triphosphate (PIP3) generated by PI3K. Activated PI3K converts the plasma membrane lipid phosphatidylinositol 4,5-bisphosphonate to PIP3, which acts as a second messenger leading to the phosphorylation AKT and subsequent up-regulation of cell cycle, growth, and survival proteins. AKT can also up-regulate mTOR (mammalian target of rapamycin), S6K, and NFκβ leading to cell growth and inhibition of apoptosis. Wnt-Frizzled-β-catenin pathway. In the Wnt-Frizzled-β-catenin pathway, β-catenin plays a central role in cell adhesion and cell signaling. Wnt ligands activate the G-protein—coupled receptor, Frizzled, which blocks the breakdown of β-catenin by inactivation of the kinase GSK3. β-catenin accumulates in the cytoplasm and translocates to the nucleus, where it binds to LEF—TCF transcription factors and increases the expression of several genes, including microphthalmia transcription factor (MITF) important in melanocyte survival and matrix metalloproteinases (MMP) crucial for cell invasion. JAK/Stat pathway can be activated by cytokines as well as growth factors such as EGF. JAK-STAT pathway is mediated by Janus kinase (JAK), a tyrosine kinase that phosphorylates STAT proteins localized to the plasma membrane. Phosphorylated STAT proteins are translocated to the nucleus where they activate gene transcription leading to inhibition of apoptosis and angiogenesis. α-MSH-MC1R or Microphthalmia-associated transcription factor (MITF) pathway. MITF is regulated at both the transcriptional level via activation of melanocortin receptor 1 (MCR1) pathway and at the posttranslation level via ERK phosphorylation (not shown). MC1R activates cyclic AMP (cAMP), which activates the camp response-element binding protein (CREB) leading to increased expression of MITF. MITF stimulates melanin production and cell cycle arrest in normal melanocytes, and in melanoma cells, it protects against apoptosis and adds chemotherapy resistance. (Courtesy of B. NG, MD, Albany, NY; Copyright © 2006).

Possible Homo sapiens genes, matched automatically to the figure's text: CDH2, PTEN, GSK3B, CTNNB1, MTOR, BAD
